ELK3 (ETS transcription factor ELK3)
Homo sapiens, PhosphoSitePlus regulatory sites

Protein type: DNA-binding; Transcription factor
UniProt: P41970

Modified sites with a known effect (1):
- K162 sumoylation: PDAFKAIkTEKLEEP | process: transcription, inhibited | PMID 15580297
